thioesterase III
KEGG ortholog K12500
Symbol: tesC
EC: 3.1.2.-

Functional classification
  KEGG Orthology (KO) > Brite Hierarchies > Protein families: metabolism > Lipid biosynthesis proteins
  Lipid biosynthesis proteins > Fatty acid synthase > Component type

Genes in model organisms
  Escherichia coli K-12 MG1655: fadM

Cross-references
  COG: COG0824

References
  Nie L et al. Identification and characterization of Escherichia coli thioesterase III that functions in fatty acid beta-oxidation. Biochemistry 47:7744-51 (2008) doi:10.1021/bi800595f
